aflatoxin B1-2,3-oxide
Rattus norvegicus, Comparative Toxicogenomics Database, MeSH C006426

Interactions in context:
- [GSTA3 protein binds to GSTA5 protein] which affects the metabolism of and results in decreased activity of aflatoxin B1-2,3-oxide (PMID 8051171)
- Butylated Hydroxyanisole promotes the reaction [GSTA5 protein affects the metabolism of aflatoxin B1-2,3-oxide] (PMID 8198522)
- Butylated Hydroxytoluene promotes the reaction [GSTA5 protein affects the metabolism of aflatoxin B1-2,3-oxide] (PMID 8198522)
- Ethoxyquin promotes the reaction [GSTA5 protein affects the metabolism of aflatoxin B1-2,3-oxide] (PMID 8198522)
- GSTA5 protein affects the metabolism of aflatoxin B1-2,3-oxide (PMID 12388831, 1637297, 8625305)
- GSTA5 protein affects the metabolism of and results in decreased activity of aflatoxin B1-2,3-oxide (PMID 8051171)
- GSTA5 protein binds to and affects the metabolism of aflatoxin B1-2,3-oxide (PMID 10085232)
- Phenobarbital promotes the reaction [GSTA5 protein affects the metabolism of aflatoxin B1-2,3-oxide] (PMID 8198522)
- GSTM1 protein affects the metabolism of and results in decreased activity of aflatoxin B1-2,3-oxide (PMID 1638515)
- GSTP1 protein affects the metabolism of aflatoxin B1-2,3-oxide (PMID 1638515)

Effects on cell and tissue processes:
- [Selenium deficiency results in increased glutathione transferase activity] which affects the metabolism of aflatoxin B1-2,3-oxide, in Liver, Cytosol (PMID 9331086)
